# ykoV to ligD operon

Organism: Bacillus subtilis 168
Source: SubtiWiki

Genes in order:
1. ykoV (BSU_13410): DNA-end-binding protein Ku
2. ligD (BSU_13400): DNA repair polymerase/ ligase

Sigma factor: sigG
Activated by: spoVT
